KEGG AD pathway including Cd-associated transcripts in males
Blood Transcriptome Response to Environmental Metal Exposure Reveals Potential Biological Processes Related to Alzheimer's Disease. Julian Krauskopf, et al. Front Public Health. 2020;8:557587. PMC7609776, Figure 4

KEGG AD pathway including Cd-associated transcripts in males. The figure shows the LMM results for transcripts associated to Cd exposure in males after mapping onto the AD pathway from KEGG. Red color indicates significant positive and green significant inverse associations with Cd exposure.

Automatic matches of the figure's words to Homo sapiens gene names (unchecked): APP, NCSTN, IDE, LPL, APOE, BAD, FADD, CASP9, CASP3, BID, APAF1, SNCA, CASP12, TNF
